Reaction: 3,4-Dihydroxy-3,4-dihydro-9-fluorenone <=> 4-Hydroxy-9-fluorenone + H2O
KEGG reaction R05543

Equation
3,4-Dihydroxy-3,4-dihydro-9-fluorenone <=> 4-Hydroxy-9-fluorenone + H2O

Compounds
  H2O (C00001, H2O)
  3,4-Dihydroxy-3,4-dihydro-9-fluorenone (C07722, C13H10O3)
  4-Hydroxy-9-fluorenone (C07723, C13H8O2)

Substrate-product pairs
  3,4-Dihydroxy-3,4-dihydro-9-fluorenone / 4-Hydroxy-9-fluorenone (RC01414)

Pathways
  Polycyclic aromatic hydrocarbon degradation (map00624)
  Microbial metabolism in diverse environments (map01120)
